spindle and kinetochore-associated protein 2
KEGG ortholog K26095
Symbol: SKA2

## Functional classification
* KEGG Orthology (KO) > Brite Hierarchies > Protein families: genetic information processing > Chromosome and associated proteins
* Chromosome and associated proteins > Eukaryotic type > Centromeric chromatin formation proteins > SAC (spindle assembly checkpoint) factors > Others

## Genes in model organisms
* Homo sapiens (human): SKA2
* Mus musculus (house mouse): Ska2
* Arabidopsis thaliana (thale cress): AT2G24970
* Rattus norvegicus (rat): Ska2l1, Ska2
* Danio rerio (zebrafish): ska2
* Oryza sativa japonica (Japanese rice): 4325494

## References
* Hanisch A et al. Timely anaphase onset requires a novel spindle and kinetochore complex comprising Ska1 and Ska2. EMBO J 25:5504-15 (2006) doi:10.1038/sj.emboj.7601426
